CAX4, Cax4p (Saccharomyces cerevisiae S288c)

Lipid-related gene in the LIPID MAPS Proteome Database (LMP007448). Gene ID 852924. UniProt P53223.

Synonyms: CWH8
EC Number: 3.6.1.43
Biophysicochemical Properties: pH dependence: Optimum pH is 6-7.;
Biophysicochemical Properties: pH dependence: Optimum pH is 6-7.;
Catalytic Activity: Dolichyl diphosphate + H(2)O = dolichyl phosphate + phosphate.
Function: Non-essential protein which is required for efficient N- glycosylation. Necessary for maintaining optimal levels of dolichol-linked oligosaccharides. Hydrolyzes dolichyl pyrophosphate at a very high rate and dolichyl monophosphate at a much lower rate. Does not act on phosphatidate
Function: Non-essential protein which is required for efficient N- glycosylation. Necessary for maintaining optimal levels of dolichol-linked oligosaccharides. Hydrolyzes dolichyl pyrophosphate at a very high rate and dolichyl monophosphate at a much lower rate. Does not act on phosphatidate. {ECO:0000269 PubMed:10024662, ECO:0000269 PubMed:11504728}.
Pathway: Protein modification; protein glycosylation.
Similarity: Belongs to the dolichyldiphosphatase family
Similarity: Belongs to the dolichyldiphosphatase family. {ECO:0000305}.
Subcellular Location: Endoplasmic reticulum membrane {ECO:0000269 PubMed:11504728}; Multi-pass membrane protein {ECO:0000269 PubMed:11504728}.
Subcellular Location: Endoplasmic reticulum membrane ; Multi-pass membrane protein .
KEGG pathways: N-Glycan biosynthesis
Reactome pathways: Asparagine N-linked glycosylation; Biosynthesis of the N-glycan precursor (dolichol lipid-linked oligosaccharide, LLO) and transfer to a nascent protein; Metabolism of proteins; Post-translational protein modification; Synthesis of Dolichyl-phosphate; Synthesis of substrates in N-glycan biosythesis
GO function: dolichyldiphosphatase activity (IDA)
GO process: lipid biosynthetic process (IMP); protein N-linked glycosylation (IMP)
GO component: integral component of endoplasmic reticulum membrane (IDA)
Domains: Phosphatidic acid phosphatase type 2/haloperoxidase